Organism: Mus musculus

Receptors in cell-cell communication lists:
1. Ackr2 (Atypical chemokine receptor 2): listed by LIANA mouse consensus
2. Ackr4 (Atypical chemokine receptor 4): listed by LIANA mouse consensus
3. Adra2a (Alpha-2A adrenergic receptor): listed by LIANA mouse consensus
4. Ccr10 (C-C chemokine receptor type 10): listed by LIANA mouse consensus
5. Ccr7 (C-C chemokine receptor type 7): listed by LIANA mouse consensus
6. Ccrl2 (C-C chemokine receptor-like 2): listed by LIANA mouse consensus
7. Cxcr3 (C-X-C chemokine receptor type 3): listed by LIANA mouse consensus
8. Grm7 (Metabotropic glutamate receptor 7): listed by LIANA mouse consensus
9. Mtnr1a (Melatonin receptor type 1A): listed by LIANA mouse consensus

Ligand: Gm2023